pseudolaric acid B
Mus musculus, Comparative Toxicogenomics Database, MeSH C058391

Pseudolaric acid B results in increased phosphorylation of protein:
- Dnm1l, Mapk8, Prkaa1, Prkaa2 (PMID 37244295)

Pseudolaric acid B results in decreased expression of mRNA:
- Ndufs1, Sdha, Uqcrc1 (PMID 37244295)

Pseudolaric acid B results in increased cleavage of protein:
- Casp3, Parp1 (PMID 37244295)

Pseudolaric acid B results in decreased expression of protein:
- Mki67, Opa1 (PMID 37244295)

Pseudolaric acid B affects the localization of protein:
- Cycs (PMID 37244295)

Pseudolaric acid B results in increased expression of protein:
- Fis1 (PMID 37244295)

Interactions in context:
- 3-(2,4-dichloro-5-methoxyphenyl)-2-sulfanyl-4(3H)-quinazolinone inhibits the reaction [pseudolaric acid B results in increased cleavage of CASP3 protein] (PMID 37244295)
- dorsomorphin inhibits the reaction [pseudolaric acid B results in increased cleavage of CASP3 protein] (PMID 37244295)
- pyrazolanthrone inhibits the reaction [pseudolaric acid B results in increased cleavage of CASP3 protein] (PMID 37244295)
- 3-(2,4-dichloro-5-methoxyphenyl)-2-sulfanyl-4(3H)-quinazolinone inhibits the reaction [pseudolaric acid B results in increased phosphorylation of DNM1L protein] (PMID 37244295)
- dorsomorphin inhibits the reaction [pseudolaric acid B results in increased phosphorylation of DNM1L protein] (PMID 37244295)
- dorsomorphin inhibits the reaction [pseudolaric acid B results in increased phosphorylation of MAPK8 protein] (PMID 37244295)
- pyrazolanthrone inhibits the reaction [pseudolaric acid B results in increased phosphorylation of MAPK8 protein] (PMID 37244295)
- dorsomorphin inhibits the reaction [pseudolaric acid B results in increased phosphorylation of PRKAA1 protein] (PMID 37244295)
- dorsomorphin inhibits the reaction [pseudolaric acid B results in increased phosphorylation of PRKAA2 protein] (PMID 37244295)

Effects on cell and tissue processes:
- pseudolaric acid B results in increased negative regulation of ATP biosynthetic process, in Liver, Hepatocytes, Cell Line, Tumor (PMID 37244295)
- pyrazolanthrone inhibits the reaction [pseudolaric acid B results in increased negative regulation of ATP biosynthetic process], in Liver, Hepatocytes, Cell Line, Tumor (PMID 37244295)
- dorsomorphin inhibits the reaction [pseudolaric acid B results in increased negative regulation of mitochondrial membrane potential], in Liver, Hepatocytes, Cell Line, Tumor (PMID 37244295)
- pseudolaric acid B results in increased negative regulation of mitochondrial membrane potential, in Liver, Hepatocytes, Cell Line, Tumor (PMID 37244295)
- pyrazolanthrone inhibits the reaction [pseudolaric acid B results in increased negative regulation of mitochondrial membrane potential], in Liver, Hepatocytes, Cell Line, Tumor (PMID 37244295)
- [MAPK8 protein co-treated with DNM1L protein] promotes the reaction [pseudolaric acid B results in increased positive regulation of apoptotic process], in Liver, Hepatocytes, Cell Line, Tumor (PMID 37244295)
- [PRKAA1 protein co-treated with PRKAA2 protein] promotes the reaction [[MAPK8 protein co-treated with DNM1L protein] promotes the reaction [pseudolaric acid B results in increased positive regulation of apoptotic process]], in Liver, Hepatocytes, Cell Line, Tumor (PMID 37244295)
- pseudolaric acid B results in increased positive regulation of apoptotic process, in Liver, Hepatocytes, Cell Line, Tumor (PMID 37244295)
- pyrazolanthrone inhibits the reaction [pseudolaric acid B results in increased positive regulation of apoptotic process], in Liver, Hepatocytes, Cell Line, Tumor (PMID 37244295)
- 3-(2,4-dichloro-5-methoxyphenyl)-2-sulfanyl-4(3H)-quinazolinone inhibits the reaction [pseudolaric acid B results in increased positive regulation of mitochondrial fission], in Liver, Hepatocytes, Cell Line, Tumor (PMID 37244295)
- dorsomorphin inhibits the reaction [pseudolaric acid B results in increased positive regulation of mitochondrial fission], in Liver, Hepatocytes, Cell Line, Tumor (PMID 37244295)
- pseudolaric acid B results in increased positive regulation of mitochondrial fission, in Liver, Hepatocytes, Cell Line, Tumor (PMID 37244295)
- pyrazolanthrone inhibits the reaction [pseudolaric acid B results in increased positive regulation of mitochondrial fission], in Liver, Hepatocytes, Cell Line, Tumor (PMID 37244295)
